Complex: Cyclin Y-CDK14 complex
Organism: Homo sapiens
Complex Portal accession: CPX-364
Also called: Cyclin Y-PFTAIRE-1 complex; Cyclin Y-PFTK1 complex

Cyclin-dependent protein kinase complex which acts as a cell-cycle regulator of Wnt signaling pathway during G2/M phase. CDK14 can be recruited to the plasma membrane via the N-terminal myristoylation site of cyclin Y where it can then phosphorylate LRP6 (O75581) at Ser-1490, a transmembrane receptor that initiates Wnt/Beta-catenin signaling, leading to the activation of the Wnt signaling pathway.

Properties: CDKs have a two-lobed structure. The amino-terminal lobe contains beta-sheets, the carboxy-terminal lobe is rich in alpha-helices, and the active site is sandwiched in-between. In the cyclin-free, monomeric form the CDK catalytic cleft is closed by a region known as the T-loop, preventing enzymatic activity. Cyclin binding leads to a conformational change, enabling activation of catalytic activity. Unlike conventional cyclins, cyclin Y contains only a single cyclin fold.

Gene Ontology: cyclin-dependent protein serine/threonine kinase activity (GO:0004693); plasma membrane (GO:0005886); regulation of canonical Wnt signaling pathway (GO:0060828); cyclin-dependent protein kinase holoenzyme complex (GO:0000307)

Components:
- CDK14 (Cyclin-dependent kinase 14, UniProt O94921)
- CCNY (Cyclin-Y, UniProt Q8ND76)

EC: 2.7.11.22
Rhea reactions: RHEA:17989, RHEA:46608
ChEMBL targets: CHEMBL4296115
Evidence: physical interaction evidence used in manual assertion (ECO:0000353); intact:EBI-7053117